# CAMK2A
Organism: Homo sapiens
Identifier: A8K161

Regulation collected from pathway and interaction resources:
Signalling regulators without a cited paper, each acts on CAMK2A: CAMK2A [iPTMnet]

SIGNOR pathways: Glutamatergic synapse; Neurotransmitters release
NetPath pathways: Brain-derived neurotrophic factor (BDNF); Corticotropin-releasing hormone (CRH); Epidermal growth factor receptor (EGFR); Ghrelin; Transforming growth factor beta (TGF-beta) receptor